A compound

Properties:
* Formula: C17H18O4
* Exact mass: 286.1205
* Mol weight: 286.32

Classification:
* Lipids > PK  Polyketides > PK12 Flavonoids > PK1208 Isoflavans
* Phytochemical compounds > Flavonoids > Isoflavonoids > Isoflavanes

This compound is (-)-Sativan.
KEGG compound C10526

Cross-references:
* CAS: 41743-86-6
* PubChem: 12709
* LIPIDMAPS: LMPK12080025
* KNApSAcK: C00002570
* NIKKAJI: J451.759H
